Reaction: beta-alanyl-CoA = beta-alanine
Not balanced or not checked.
Compounds:
- beta-alanyl-CoA (MNXM1371551; chebi:57362), C24H38N8O17P3S, charge -3, SMILES CC(C)(COP(=O)([O-])OP(=O)([O-])OC[C@H]1O[C@@H](N2C=NC3=C2N=CN=C3N)[C@H](O)[C@@H]1OP(=O)([O-])[O-])[C@@H](O)C(=O)NCCC(=O)NCCSC(=O)CC[NH3+]
- beta-alanine (MNXM144; chebi:57966), C3H7NO2, charge 0, SMILES [NH3+]CCC(=O)[O-]

The same reaction in each source database:
- KEGG: beta-Alanine <=> beta-Alanyl-CoA
- ModelSEED: beta-Alanine = beta-Alanyl-CoA

Names: beta-alanine CoA-transferase; R00914
EC numbers: 2.8.3.-
Source identifiers: KEGG R00914, ModelSEED rxn14349
MetaNetX MNXR147102
